Caption: Immunomodulation mediated by hemocyte-derived cholinergic and adrenergic neurotransmitters. Oyster hemocytes should represent similar immune and neuroendocrine functions as their counterparts in vertebrates (e.g., macrophages) and play an indispensable role in autocrine/paracrine immunomodulation, demonstrating that they could serve as suitable model for the study of the origin and evolution of the immune cells.
Paper: The Cholinergic and Adrenergic Autocrine Signaling Pathway Mediates Immunomodulation in Oyster Crassostrea gigas. Zhaoqun Liu, et al. Front Immunol. 2018;9:284. PMC5834419, F4
Pathway figure: Immunomodulation mediated by hemocyte-derived cholinergic and adrenergic neurotransmitters
